Organism: Drosophila melanogaster

Receptors in cell-cell communication lists:
1. [this ligand]: listed by FlyPhoneDB2; other; high rank; annotation

Ligand: wrapper